Hymecromone
organism not stated, Comparative Toxicogenomics Database, MeSH D006923

Interactions in context:
- UGT1A2 protein results in increased glucuronidation of Hymecromone (PMID 16023900)
- UGT1A3 protein results in increased glucuronidation of Hymecromone (PMID 16023900)
- UGT1A6 protein results in increased glucuronidation of Hymecromone (PMID 16023900)
- UGT1A9 protein results in increased glucuronidation of Hymecromone (PMID 16023900)
- UGT2B15 protein results in increased glucuronidation of Hymecromone (PMID 16023900)
